Type: protein
Organism: Homo sapiens

Targets:
- [this protein] down-regulates the activity of PKA (protein family) by binding. PMID 36476859
- [this protein] down-regulates the activity of PRKACA by binding. PMID 36476859

Regulator: PDE2A
Identifier: O00408
Protein name: cGMP-dependent 3',5'-cyclic phosphodiesterase